MIR23B: innate immunity interactions
Curated in InnateDB. Organism: Homo sapiens.

EGR1 interacts with MIR23B (physical association; MIR23B dna). chromatin immunoprecipitation assay, lymphocyte, chronic myeloid leukemia cell line, PMID 20811575